# ADP:D-glucose 6-phosphotransferase
KEGG reaction R09085

## Equation
alpha-D-Glucose + ADP <=> alpha-D-Glucose 6-phosphate + AMP

## Compounds
  ADP (C00008, C10H15N5O10P2)
  AMP (C00020, C10H14N5O7P)
  alpha-D-Glucose (C00267, C6H12O6)
  alpha-D-Glucose 6-phosphate (C00668, C6H13O9P)

## Substrate-product pairs
  ADP / AMP (RC00002)
  alpha-D-Glucose / alpha-D-Glucose 6-phosphate (RC00017)

## Pathways
  Glycolysis / Gluconeogenesis (map00010)
  Metabolic pathways (map01100)
  Biosynthesis of secondary metabolites (map01110)
  Microbial metabolism in diverse environments (map01120)
  Carbon metabolism (map01200)

## Modules
  Glycolysis (Embden-Meyerhof pathway), glucose => pyruvate (M00001)

## Enzymes
  ADP-specific glucose/glucosamine kinase (EC 2.7.1.147)

## Orthologs
  ADP-dependent phosphofructokinase/glucokinase (pfkC, K00918)
  ADP-dependent glucokinase (ADPGK, K08074): human ADPGK
